Amiloride-sensitive cation channel 1, neuronal (gene ACCN1, UniProt Q16515, HMDBP09052, locus 17q12); also called ASIC2, Acid-sensing ion channel 2, Amiloride-sensitive brain sodium channel, Amiloride-sensitive cation channel neuronal 1, BNC1, BNaC1, Brain sodium channel 1, Mammalian degenerin homolog

Organism: Homo sapiens
Location: Cell membrane; Multi-pass membrane protein
General function: Involved in ligand-gated sodium channel activity
Specific function: Cation channel with high affinity for sodium, which is gated by extracellular protons and inhibited by the diuretic amiloride. Also permeable for Li(+) and K(+). Generates a biphasic current with a fast inactivating and a slow sustained phase. Heteromeric channel assembly seems to modulate
Domains: ASC (PF00858)

Associated metabolites:
Sodium; Amiloride (PMID 12584187, 12736332, 14686475, 15537887, 16704974)

Gene Ontology:
Component: cell part; membrane; membrane part; intrinsic to membrane; integral to membrane
Function: transporter activity; amiloride-sensitive sodium channel activity; sodium channel activity; cation channel activity; ion channel activity; ion transmembrane transporter activity; substrate-specific transmembrane transporter activity; transmembrane transporter activity
Process: cation transport; ion transport; monovalent inorganic cation transport; sodium ion transport; transport; establishment of localization

References:
PMID 15489334, PMID 17974005, PMID 11802773, PMID 8626462, PMID 8631835, PMID 9037075, PMID 10842183